Set: BOUCHABKE-COUSSA_ESK1-5/WT(15<RATIO<25)_UP_WT_DN
Species: Arabidopsis thaliana
Database: PlantGSEA
Description: Genes between 3 and 5 times more expressed  in esk1-5 than in wild type (1,5 <ratio< 2,5) and weakly expressed in wild type (File 1 PubmedID:19061521)
Collection: Literature

Genes (21):
- AK3 (aspartate kinase 3)
- APS4 (Pseudouridine synthase/archaeosine transglycosylase-like family protein)
- AT1G01250 (Integrase-type DNA-binding superfamily protein)
- AT1G48750 (Bifunctional inhibitor/lipid-transfer protein/seed storage 2S albumin superfamily protein)
- AT1G51090 (Heavy metal transport/detoxification superfamily protein)
- AT1G62290 (Saposin-like aspartyl protease family protein)
- AT1G76590 (PLATZ transcription factor family protein)
- AT2G04795 (uncharacterized protein)
- AT2G25625 (histone deacetylase-like protein)
- AT2G41410 (Calcium-binding EF-hand family protein)
- BGLU11 (beta glucosidase 11)
- COPT2 (copper transporter 2)
- CYP710A2 (cytochrome P450, family 710, subfamily A, polypeptide 2)
- NAC036 (NAC domain containing protein 36)
- NCED4 (nine-cis-epoxycarotenoid dioxygenase 4)
- NIA1 (nitrate reductase 1)
- NRAMP1 (natural resistance-associated macrophage protein 1)
- PAP1 (production of anthocyanin pigment 1)
- PPDK (pyruvate orthophosphate dikinase)
- RMA2 (RING membrane-anchor 2)
- TDT (tonoplast dicarboxylate transporter)
